Gbp8 (MGI:MGI:1923324)
Organism: Mus musculus
Type: Gene Ontology causal activity model

Annotated activities:
- Gbp8 acts causally upstream of or within cellular response to type II interferon [direct assay: PMID 18025219]